Left side:
- presqualene diphosphate [presqualene diphosphate(3−)]: CHEBI:57310; formula C30H49O7P2, charge -3; SMILES CC(C)=CCC/C(C)=C/CC/C(C)=C/[C@H]1[C@H](COP(=O)([O-])OP(=O)([O-])[O-])[C@@]1(C)CC/C=C(\C)CCC=C(C)C
- NADH [NADH(2−)]: CHEBI:57945; formula C21H27N7O14P2, charge -2; SMILES NC(=O)C1=CN([C@@H]2O[C@H](COP(=O)([O-])OP(=O)([O-])OC[C@H]3O[C@@H](n4cnc5c(N)ncnc54)[C@H](O)[C@@H]3O)[C@@H](O)[C@H]2O)C=CC1
- H(+) [hydron]: CHEBI:15378; formula H, charge 1; SMILES [H+]
Right side:
- squalene: CHEBI:15440; formula C30H50, charge 0; SMILES CC(C)=CCC/C(C)=C/CC/C(C)=C/CC/C=C(\C)CC/C=C(\C)CCC=C(C)C
- diphosphate [diphosphate(3−)]: CHEBI:33019; formula HO7P2, charge -3; SMILES O=P([O-])([O-])OP(=O)([O-])O
- NAD(+) [NAD(1−)]: CHEBI:57540; formula C21H26N7O14P2, charge -1; SMILES NC(=O)c1ccc[n+]([C@@H]2O[C@H](COP(=O)([O-])OP(=O)([O-])OC[C@H]3O[C@@H](n4cnc5c(N)ncnc54)[C@H](O)[C@@H]3O)[C@@H](O)[C@H]2O)c1
Reaction SMILES (left to right): CC(C)=CCC/C(C)=C/CC/C(C)=C/[C@H]1[C@H](COP(=O)([O-])OP(=O)([O-])[O-])[C@@]1(C)CC/C=C(\C)CCC=C(C)C.NC(=O)C1=CN([C@@H]2O[C@H](COP(=O)([O-])OP(=O)([O-])OC[C@H]3O[C@@H](N4C=NC5=C4N=CN=C5N)[C@H](O)[C@@H]3O)[C@@H](O)[C@H]2O)C=CC1.[H+]>>CC(C)=CCC/C(C)=C/CC/C(C)=C/CC/C=C(\C)CC/C=C(\C)CCC=C(C)C.O=P([O-])([O-])OP(=O)([O-])O.NC(=O)C1=CC=C[N+]([C@@H]2O[C@H](COP(=O)([O-])OP(=O)([O-])OC[C@H]3O[C@@H](N4C=NC5=C4N=CN=C5N)[C@H](O)[C@@H]3O)[C@@H](O)[C@H]2O)=C1
Status: approved, chemically balanced.

Enzymes curated in Swiss-Prot (5 proteins, 5 organisms):
- Homo sapiens (Human): FDFT1, Squalene synthase (P37268; physiological direction left-to-right; experimental; PMID:10896663, PMID:24531458)
- Bos taurus (Bovine): FDFT1, Squalene synthase (Q32KR6; physiological direction left-to-right; by similarity)
- Mus musculus (Mouse): Fdft1, Squalene synthase (P53798; physiological direction left-to-right; by similarity)
- Pongo abelii (Sumatran orangutan) (Pongo pygmaeus abelii): FDFT1, Squalene synthase (Q5R6U3; physiological direction left-to-right; by similarity)
- Rattus norvegicus (Rat): Fdft1, Squalene synthase (Q02769; physiological direction left-to-right; by similarity)

Literature: PMID:24531458, PMID:1527001, PMID:1569107, PMID:10677224, PMID:10896663, PMID:11111077, PMID:8239656

These participants make up RHEA:22228: presqualene diphosphate + NADH + H(+) = squalene + diphosphate + NAD(+)
Cross-references: MetaCyc RXN-13162; KEGG R02872
Comment: RHEA:22228 part of RHEA:32299
